Translation initiation pathway
Regulation and function of elF2B in neurological and metabolic disorders. Filipe M. Hanson, et al. Biosci Rep. 2022 Jun 30;42(6):BSR20211699. PMC9208314, F1

A ternary complex formed of eIF2-GTP and a methionylated initiator tRNA is recruited to the 40S ribosomal subunit by various eIFs to form a 43 S PIC. Facilitated by other eIFs, the 43 S PIC is loaded onto a target mRNA molecule and scans the mRNA sequence for a start codon. Upon recognition of a start codon, eIF2-GTP is hydrolysed and released in complex with eIF5. eIF5B accommodates the binding of the 60S ribosomal subunit to the 40S subunit forming the elongation ready 80S ribosome. eIF2- GDP-eIF5 is recycled to eIF2-GTP by eIF2B.

Candidate Homo sapiens genes, from OCR of the figure and alias matching: MT-TA, ELF2, ELF3, ELF5, EIF5, ELF1, EIF1, EIF4B, EIF5B
Candidate Mus musculus genes, from OCR of the figure and alias matching: mt-Ta, Elf2, Elf3, Elf5, Eif5, Elf1, Eif1, Eif1a, Eif4b, Eif5b
